# 9-Fluoro-11beta,16alpha-dihydroxypregn-4-ene-3,20-dione
KEGG compound C15380

Properties:
- Formula: C21H29FO4
- Exact mass: 364.2050
- Mol weight: 364.45

Cross-references:
- PubChem: 17396377
- ChEBI: 79881
- J-GLOBAL: J2.794.272E
